ModelSEED model template for mycobacteria. Each reaction is followed by the functional roles that bring it into a model.

NAD + CoA + Acetaldehyde <=> NADH + Acetyl-CoA + H+ (rxn00171; conditional)
  requires: Acetaldehyde dehydrogenase (acetylating) (EC 1.2.1.10) OR Acetaldehyde dehydrogenase (EC 1.2.1.10)
Acetyl-CoA + L-Phenylalanine <=> CoA + H+ + N-Acetyl-L-phenylalanine (rxn00492; conditional)
H2O + ATP + L-Phenylalanine <=> PPi + AMP + H+ + D-Phenylalanine (rxn00485; conditional)
2-Oxoglutarate + D-Phenylalanine <=> Phenylpyruvate + D-Glutamate (rxn01156; conditional)
  requires: D-amino-acid transaminase (EC 2.6.1.21)
O2 + Phenylpyruvate => CO2 + 2-Hydroxyphenylacetate (rxn00999; conditional)
  requires: 4-hydroxyphenylpyruvate dioxygenase (EC 1.13.11.27)
O2 + L-Phenylalanine <=> H2O + CO2 + 2-Phenylacetamide (rxn00489; conditional)
  requires: phenylalanine 2-monooxygenase (EC 1.13.12.9)
L-Phenylalanine + H+ => CO2 + Phenethylamine (rxn00497; conditional)
  requires: Aromatic-L-amino-acid decarboxylase (EC 4.1.1.28)
H2O + O2 + Phenethylamine <=> NH3 + H2O2 + alpha-Tolualdehyde (rxn01903; conditional)
  requires: monoamine oxidase (EC 1.4.3.4)
H2O + NAD + alpha-Tolualdehyde <=> NADH + H+ + PACT (rxn01840; conditional)
  requires: Phenylacetaldehyde dehydrogenase (EC 1.2.1.39)
ATP + CoA + PACT => PPi + AMP + H+ + Phenylacetyl-CoA (rxn01842; conditional)
  requires: Phenylacetate-coenzyme A ligase (EC 6.2.1.30) PaaF
L-Glutamine + Phenylacetyl-CoA <=> CoA + H+ + alpha-N-Phenylacetyl-L-glutamine (rxn01878; conditional)
NAD + PLCT <=> NADH + H+ + Phenylpyruvate (rxn00997; conditional)
  requires: (R)-4-hydroxyphenyllactate dehydrogenase (EC 1.1.1.222) OR hydroxyphenylpyruvate reductase (EC 1.1.1.237)
H+ + Phenylpyruvate <=> CO2 + alpha-Tolualdehyde (rxn01003; conditional)
H2O + NADP + alpha-Tolualdehyde <=> NADPH + H+ + PACT (rxn01841; conditional)
H2O + H+ + 2-Phenylacetamide <=> NH3 + PACT (rxn01843; conditional)
  requires: Aliphatic amidase amiE (EC 3.5.1.4)
NADP + PLCT <=> NADPH + H+ + Phenylpyruvate (rxn00998; conditional)
  requires: (R)-4-hydroxyphenyllactate dehydrogenase (EC 1.1.1.222) OR hydroxyphenylpyruvate reductase (EC 1.1.1.237)
Phenylpyruvate <=> enol-Phenylpyruvate (rxn01004; conditional)
  requires: phenylpyruvate tautomerase (EC 5.3.2.1)
NAD + 2-phenylethanol <=> NADH + H+ + alpha-Tolualdehyde (rxn01902; conditional)
  requires: aryl-alcohol dehydrogenase (EC 1.1.1.90)
H2O + NAD + alpha-Tolualdehyde <=> NADH + 2 H+ + Phenylacetic acid (rxn20533; gapfilling)
NADH + O2 + H+ + Melilotate => H2O + NAD + 2,3-Dihydroxyphenylpropanoate (rxn02416; conditional)
  requires: 3-(3-hydroxy-phenyl)propionate hydroxylase (EC 1.14.13.-) OR melilotate 3-monooxygenase (EC 1.14.13.4)
O2 + 2,3-Dihydroxyphenylpropanoate => H+ + 2-Hydroxy-6-oxonona-2,4-diene-1,9-dioate (rxn03038; conditional)
  requires: 2,3-dihydroxyphenylpropionate 1,2-dioxygenase (EC 1.13.11.-) OR 3-carboxyethylcatechol 2,3-dioxygenase (EC 1.13.11.16)
H2O + 2-Hydroxy-6-oxonona-2,4-diene-1,9-dioate => Succinate + H+ + Oxopent-4-enoate (rxn01895; conditional)
  requires: 2-hydroxy-6-ketonona-2,4-dienedioic acid hydrolase (EC 3.7.1.-)
H2O + Oxopent-4-enoate => 4-Hydroxy-2-oxovalerate (rxn01893; conditional)
  requires: 2-keto-4-pentenoate hydratase (EC 4.2.1.-)
Pyruvate + Acetaldehyde <=> 4-Hydroxy-2-oxovalerate (rxn00540; conditional)
  requires: 4-hydroxy-2-oxovalerate aldolase (EC 4.1.3.-) OR 4-hydroxy-2-oxovalerate aldolase (EC 4.1.3.39)
H2O + Feruloyl-CoA <=> 4-Hydroxy-3-methoxyphenyl-beta-hydroxypropionyl-CoA (rxn04024; conditional)
NADH + O2 + H+ + Phenylpropanoate => NAD + cis-3-(3-carboxyethyl)-3,5-cyclohexadiene-1,2-diol (rxn04597; conditional)
  requires: 3-phenylpropionate dioxygenase, alpha subunit (EC 1.14.12.19) OR 3-phenylpropionate dioxygenase, beta subunit (EC 1.14.12.19) OR (3-phenylpropionate dioxygenase ferredoxin subunit AND 3-phenylpropionate dioxygenase ferredoxin--NAD(+) reductase component (EC 1.18.1.3))
NAD + cis-3-(3-carboxyethyl)-3,5-cyclohexadiene-1,2-diol <=> NADH + H+ + 2,3-Dihydroxyphenylpropanoate (rxn04599; conditional)
  requires: 2,3-dihydroxy-2,3-dihydro-phenylpropionate dehydrogenase (EC 1.3.1.-)
NADH + O2 + H+ + Dihydro-3-coumaric acid => H2O + NAD + 2,3-Dihydroxyphenylpropanoate (rxn04601; conditional)
  requires: 3-(3-hydroxy-phenyl)propionate hydroxylase (EC 1.14.13.-)
H2O + 2-Hydroxy-6-ketononatrienedioate => H+ + Fumarate + Oxopent-4-enoate (rxn04604; conditional)
  requires: 2-hydroxy-6-ketonona-2,4-dienedioic acid hydrolase (EC 3.7.1.-)
Cathinone => Pyruvophenone (rxn15956; gapfilling)
CO2 + Pyruvophenone => Pyruvate + Benzoate (rxn15955; gapfilling)
H2O + Hippurate <=> Glycine + Benzoate (rxn01037; conditional)
8-Methyl-6-nonenoic acid => 3 Malonyl-CoA + Isobutyryl-CoA (rxn15957; gapfilling)
H2O + NADP + 3-Oxo-5,6-dehydrosuberyl-CoA semialdehyde <=> NADPH + 2 H+ + 3-Oxo-5,6-dehydrosuberyl-CoA (rxn16661; gapfilling)
CoA + 3-Oxo-5,6-dehydrosuberyl-CoA <=> Acetyl-CoA + 5-Carboxy-2-pentenoyl-CoA (rxn16680; gapfilling)
Acetyl-CoA + Succinyl-CoA <=> CoA + 3-Oxoadipyl-CoA (rxn00598; conditional)
NAD + (3S)-3-Hydroxyadipyl-CoA <=> NADH + H+ + 3-Oxoadipyl-CoA (rxn04750; conditional)
  requires: (Enoyl-CoA hydratase [isoleucine degradation] (EC 4.2.1.17) AND 3-hydroxyacyl-CoA dehydrogenase (EC 1.1.1.35)) OR 3-hydroxyacyl-CoA dehydrogenase (EC 1.1.1.35)
H2O + 2-Oxepin-2(3H)-ylideneacetyl-CoA => 3-Oxo-5,6-dehydrosuberyl-CoA semialdehyde (rxn16677; gapfilling)
2-Oxepin-2(3H)-ylideneacetyl-CoA => 2-(1,2-Epoxy-1,2-dihydrophenyl)acetyl-CoA (rxn16678; gapfilling)
NAD + CoA + Benzoylformate <=> NADH + CO2 + Benzoyl-CoA (rxn01772; conditional)
Glycine + Benzoyl-CoA <=> CoA + H+ + Hippurate (rxn01773; conditional)
Acetyl-CoA + D-Phenylalanine <=> CoA + H+ + N-Acetyl-D-phenylalanine (rxn02754; conditional)
NADH + O2 + PACT <=> H2O + NAD + 2-Hydroxyphenylacetate (rxn03783; conditional)
Glycine + Phenylacetyl-CoA <=> CoA + H+ + Phenylacetylglycine (rxn04073; conditional)
H2O + 5-Carboxy-2-pentenoyl-CoA <=> (3S)-3-Hydroxyadipyl-CoA (rxn04751; conditional)
H2O + 2 Chinone + Phenylacetyl-CoA <=> 2 Quinol + Phenylglyoxylyl-CoA (rxn04999; conditional)
H2O + Phenylglyoxylyl-CoA <=> CoA + H+ + Benzoylformate (rxn05047; conditional)
NADPH + O2 + H+ + Phenylacetyl-CoA => H2O + NADP + 2-(1,2-Epoxy-1,2-dihydrophenyl)acetyl-CoA (rxn16679; gapfilling)
H2O + Phenylacetyl-CoA => CoA + H+ + Phenylacetic acid (rxn16681; gapfilling)

The pathway above is Phenylalanine metabolism.